Disturbance, Lysosomal function leads to Occurrence, Cytoplasmic vacuolization (hepatocyte)
Key event relationship 843, AOP-Wiki
Upstream event: Disturbance, Lysosomal function
Downstream event: Occurrence, Cytoplasmic vacuolization (hepatocyte)

Part of:
- Phospholipase A2 (LPLA2) inhibitors leading to hepatotoxicity (AOP 130)